Reaction: 7,2'-dihydroxy-4'-methoxy-isoflavanol carbocation intermediate 2 (MNXM489189) = (-)-medicarpin (MNXM731364) + H2O (WATER)
Not balanced or not checked.

The same reaction in each source database:
- ModelSEED: 7,2'-dihydroxy-4'-methoxy-isoflavanol carbocation intermediate 2 = H2O + 3 H+ + (-)-Medicarpin

Names: RXN-4402.c

Source identifiers: ModelSEED rxn28290
MetaNetX MNXR178249
